Pathway figure: Multimerization results in formation of re-bindable metabolites: A proof of concept study with FSC-based minigastrin imaging probes targeting CCK2R expression
Paper: Multimerization results in formation of re-bindable metabolites: A proof of concept study with FSC-based minigastrin imaging probes targeting CCK2R expression. Dominik Summer, et al. PLoS One. 2018;13(7):e0201224. PMC6066219, Fig 1

Caption: Schematic overview on the synthetical pathway of mono- and multimeric FSC-based minigastrin bioconjugates (stereochemistry omitted).
